Data on one enzyme class from the literature (BRENDA)
Reaction: 4-Coumaroyl-CoA + malonyl-CoA = (4-coumaroyl)acetyl-CoA + CO2 + CoA
Natural substrates and products in Curcuma longa: 4-coumaroyl-CoA + malonyl-CoA -> (4-coumaroyl)acetyl-CoA + CO2 + CoA [Katsuyama 2009]; feruloyl-CoA + malonyl-CoA -> feruloylacetyl-CoA + CO2 + CoA [Katsuyama 2009]
Substrates and products in Curcuma longa: feruloyl-CoA + malonyl-CoA -> feruloylacetyl-CoA + CO2 + CoA (product: product identification by LC-ESI MS/MS) [Katsuyama 2009]
KM in Curcuma longa: DCS is an allosteric enzyme. Homotropic activation decreases the activity as the substrate concentration decreases more quickly than those exhibiting Michaelis-Menten-type kinetics. Kinetic analysis of DCS, overview [Katsuyama 2009]; 0.0084 mM for malonyl-CoA (pH 7.5, 37°C, recombinant enzyme) [Katsuyama 2009]
kcat in Curcuma longa: 0.0112 s-1 for malonyl-CoA (pH 7.5, 37°C, recombinant enzyme) [Katsuyama 2009]; 0.02 s-1 for feruloyl-CoA (pH 7.5, 37°C, recombinant enzyme) [Katsuyama 2009]
Function in Curcuma longa: evolution (the enzyme belongs to the Type III polyketide synthase family, but DCS is a unique type III PKS that releases the product as a CoA-bound form) [Katsuyama 2009]; metabolism (the enzyme catalyzes a step in the curcuminoid biosynthesis, pathway overview) [Katsuyama 2009]; DCS can collaborate with curcumin synthase, CURS, EC 2.3.1.217, which uses the reaction product feruloylacetyl-CoA for formation of curcumin, overview [Katsuyama 2009]
Source tissue in Curcuma longa: leaf [Katsuyama 2009]; rhizome [Katsuyama 2009]
Variants in Curcuma longa: a curcuminoid producing unnatural fusion protein diketide-CoA synthase:curcumin synthase is constructed [Zhang 2016]
Molecular weight in Curcuma longa: 43240 Da (SDS-PAGE) [Zhang 2016]; 85470 Da (diketide-CoA synthase:CURS His-tagged at their N terminus are produced in Escherichia coli BL21 (DE3), SDS-PAGE) [Zhang 2016]
pH optimum in Curcuma longa: 7.5 (assay at) [Katsuyama 2009]
Temperature optimum in Curcuma longa: 37 °C (assay at) [Katsuyama 2009]
Cloning in Curcuma longa: DNA and amino acid sequence determination and analysis, expression analysis by quantitative real-time PCR, recombinant expression as N-terminally His-tagged enzyme in Escherichia coli strain BL21(DE3) [Katsuyama 2009]; diketide-CoA synthase, curcumin synthase, and the unnatural fusion protein diketide-CoA synthase:CURS His-tagged at their N terminus are produced in Escherichia coli BL21 (DE3) [Zhang 2016]
Purification in Curcuma longa: diketide-CoA synthase, curcumin synthase, and the unnatural fusion protein diketide-CoA synthase:curcumin synthase His-tagged at their N terminus are produced in Escherichia coli BL21 (DE3) [Zhang 2016]
Application in Curcuma longa: analysis (method to detect expression differences between species in detail, based on RNA sequencing analysis. The difference in the contents of curcuminoids among the species can be explained by the changes in the expression of genes encoding diketide-CoA synthase, and curcumin synthase at the branching point of the curcuminoid biosynthesis pathway) [Li 2015]; synthesis (design, construction and optimization of a heterologous pathway to produce curcuminoids in Escherichia coli. This pathway involves six enzymes, tyrosine ammonia lyase (TAL), 4-coumarate 3-hydroxylase (C3H), caffeic acid O-methyltransferase (COMT), 4-coumarate-CoA ligase (4CL), diketide-CoA synthase (DCS), and curcumin synthase (CURS1). Curcumin production is enhanced and reachs 43.2 mM, corresponding to an improvement of 160% comparing to mono-culture system) [Rodrigues 2020]; biofuel production (incorporation of curcumin and phenylpentanoids into lignin has a positive effect on saccharification yield after alkaline pretreatment. To design a lignin that is easier to degrade under alkaline conditions, curcumin (diferuloylmethane) is produced in the model plant Arabidopsis thaliana via simultaneous expression of the turmeric genes diketide-CoA synthase (DCS) and curcumin synthase 2 (CURS2). The transgenic plants produce a plethora of curcumin- and phenylpentanoid-derived compounds with no negative impact on growth. Catalytic hydrogenolysis gives evidence that both curcumin and phenylpentanoids are incorporated into the lignifying cell wall, thereby significantly increasing saccharification efficiency after alkaline pretreatment of the transgenic lines by 14-24% as compared with the wild type) [Oyarce 2019]; synthesis (a curcuminoid producing unnatural fusion protein diketide-CoA synthase:curcumin synthase is constructed. The fusion protein may contribute to further understand the biosynthesis of curcuminoids in ginger but also be advantage to further manipulate the biosynthesis of curcuminoid analogs, particularly including tetrahydrobisdemethoxycurcumin (THBDC) and various dihydrocurcuminoid derivatives in microorganisms) [Zhang 2016]
Substrates and products in Zingiber officinale: feruloyl-CoA + malonyl-CoA -> feruloylacetyl-CoA + CO2 + CoA [Zhang 2016]; when diketide-CoA synthase (DCS) and curcumin synthase (ZoCURS) are co-incubated in the presence of 3-(4-hydroxyphenyl)propionyl-CoA and malonyl-CoA, tetrahydrobisdemethoxycurcumin and 4-hydroxybenzylacetone are produced [Zhang 2016]
Variants in Zingiber officinale: a curcuminoid producing unnatural fusion protein diketide-CoA synthase:curcumin synthase is constructed [Zhang 2016]
Molecular weight in Zingiber officinale: 42040 Da (SDS-PAGE) [Zhang 2016]; 85470 Da (diketide-CoA synthase:CURS His-tagged at their N terminus are produced in Escherichia coli BL21 (DE3), SDS-PAGE) [Zhang 2016]
Cloning in Zingiber officinale: diketide-CoA synthase, curcumin synthase, and the unnatural fusion protein diketide-CoA synthase:CURS His-tagged at their N terminus are produced in Escherichia coli BL21 (DE3) [Zhang 2016]
Purification in Zingiber officinale: diketide-CoA synthase, curcumin synthase, and the unnatural fusion protein diketide-CoA synthase:curcumin synthase His-tagged at their N terminus are produced in Escherichia coli BL21 (DE3) [Zhang 2016]
Application in Zingiber officinale: synthesis (a curcuminoid producing unnatural fusion protein diketide-CoA synthase:curcumin synthase is constructed. The fusion protein may contribute to further understand the biosynthesis of curcuminoids in ginger but also be advantage to further manipulate the biosynthesis of curcuminoid analogs, particularly including tetrahydrobisdemethoxycurcumin (THBDC) and various dihydrocurcuminoid derivatives in microorganisms) [Zhang 2016]
Application in Curcuma: analysis (method for discriminating Curcuma species by intron length polymorphism markers in genes encoding diketide-CoA synthase and curcumin synthase. By applying this method, and constructing a dendrogram based on these markers, seven Curcuma species are clearly distinguishable and Curcuma longa specimens are geographically distinguishable) [Kita 2016]

Enzyme: EC 2.3.1.218: phenylpropanoylacetyl-CoA synthase.
Class: Transferases > Acyltransferases > Transferring groups other than aminoacyl groups
Synonyms: DCS, dikeide-CoA synthase, diketide-CoA synthase, phenylpropanoyl-diketide-CoA synthase
KEGG pathways: Biosynthesis of secondary metabolites; Stilbenoid, diarylheptanoid and gingerol biosynthesis
MetaCyc pathways: curcuminoid biosynthesis; phenylphenalenone biosynthesis
Protein in Curcuma longa: studied in [Katsuyama 2009, Li 2015]; DCS (C0SVZ5) [Rodrigues 2020, Oyarce 2019, Zhang 2016]
Names used in Curcuma longa: DCS [Katsuyama 2009, Rodrigues 2020, Zhang 2016]; diketide-CoA synthase [Katsuyama 2009, Rodrigues 2020]; phenylpropanoyl-diketide-CoA synthase [Katsuyama 2009]
Protein in Zingiber officinale: studied in [Jiang 2017]; A5GZV8 [Zhang 2016]
Names used in Zingiber officinale: DCS [Jiang 2017, Zhang 2016]; diketide-CoA synthase [Zhang 2016]
Protein in Wurfbainia villosa: A0A0U1WZ71 [Yang 2013]
Names used in Wurfbainia villosa: dikeide-CoA synthase [Yang 2013]
Protein in Curcuma: studied in [Kita 2016]

References:
[Katsuyama 2009] Katsuyama, Y.; Kita, T.; Funa, N.; Horinouchi, S. Curcuminoid biosynthesis by two type III polyketide synthases in the herb Curcuma longa (2009), J. Biol. Chem., 284, 11160-11170.
[Yang 2013] Yang, E.; Gao, H.; Wu, Q.; Wang, F. Gene cloning and sequence analysis of diketide CoA synthase in Amomum villosum (2013), Chin. Tradit. Herbal Drugs, 44, 3037-3041.
[Kita 2016] Kita, T.; Komatsu, K.; Zhu, S.; Iida, O.; Sugimura, K.; Kawahara, N.; Taguchi, H.; Masamura, N.; Cai, S.Q. Development of intron length polymorphism markers in genes encoding diketide-CoA synthase and curcumin synthase for discriminating Curcuma species (2016), Food Chem., 194, 1329-1336.
[Li 2015] Li, D.; Ono, N.; Sato, T.; Sugiura, T.; Altaf-Ul-Amin, M.; Ohta, D.; Suzuki, H.; Arita, M.; Tanaka, K.; Ma, Z.; Kanaya, S. Targeted integration of RNA-Seq and metabolite data to elucidate curcuminoid biosynthesis in four Curcuma species (2015), Plant Cell Physiol., 56, 843-851.
[Jiang 2017] Jiang, Y.; Liao, Q.; Zou, Y.; Liu, Y.; Lan, J. Transcriptome analysis reveals the genetic basis underlying the biosynthesis of volatile oil, gingerols, and diarylheptanoids in ginger (Zingiber officinale Rosc.) (2017), Bot. Stud., 58, 41 .
[Rodrigues 2020] Rodrigues, J.L.; Gomes, D.; Rodrigues, L.R. A combinatorial approach to optimize the production of curcuminoids from tyrosine in Escherichia coli (2020), Front. Bioeng. Biotechnol., 8, 59 .
[Oyarce 2019] Oyarce, P.; De Meester, B.; Fonseca, F.; de Vries, L.; Goeminne, G.; Pallidis, A.; De Rycke, R.; Tsuji, Y.; Li, Y.; Van den Bosch, S.; Sels, B.; Ralph, J.; Vanholme, R.; Boerjan, W. Introducing curcumin biosynthesis in Arabidopsis enhances lignocellulosic biomass processing (2019), Nat. Plants, 5, 225-237 .
[Zhang 2016] Zhang, L.; Gao, B.; Wang, X.; Zhang, Z.; Liu, X.; Wang, J.; Mo, T.; Liu, Y.; Shi, S.; Tu, P. Identification of a new curcumin synthase from ginger and construction of a curcuminoid-producing unnatural fusion protein diketide-CoA synthase curcumin synthase (2016), RSC Adv., 6, 12519-12524 .